Putative oxidoreductase YceM (yceM, b1068, UniProt P75931)

Organism: Escherichia coli K-12 MG1655
EC: 1.-.-.-
General function: oxidoreductase activity

Gene Ontology:
Function: oxidoreductase activity